Class: G protein-coupled receptor

Ligands:
Endogenous: secretin [SCT] (agonist, full agonist, selective; pEC50 9.7; human; PMID 7612008)
Endogenous: VIP [VIP|Vip|Vip] (agonist; pIC50 6.2; rat; PMID 9437714)
Endogenous: VIP [VIP|Vip|Vip] (agonist, partial agonist; pIC50 5.4; human; PMID 1646711)
Endogenous: secretin [Sct] (agonist, full agonist, selective; pKi 8.0-9.0; rat; PMID 10383421, 9694908)
[125I](Tyr10)secretin-27 (rat) (agonist, full agonist; rat; PMID 9843782)
[125I]secretin (pig) (agonist, full agonist; pKd 7.7-9.2; rat; PMID 1646711)
[Arg16]chicken secretin (agonist; pIC50 7.7; rat; PMID 9437714)
[Bpa6,Tyr10]secretin-27 (rat) (agonist, full agonist; pKd 7.6; rat; PMID 10383421)
secretin [SCT] (agonist; pIC50 9.0; rat; PMID 9437714)
secretin [SCT] (agonist, full agonist; pKi 8.0-9.0; rat; PMID 1646711)
secretin-(5-27) (pig) (agonist, full agonist; pIC50 5.0; rat; PMID 1646711)
[(CH2NH)4,5]secretin (antagonist, selective; pKi 5.3; human; PMID 1702423)

Target: secretin receptor
Family: Glucagon receptor family
Genes: human SCTR; mouse Sctr; rat Sctr